OptFlux repository model iLC915: Biosynthesis of unsaturated fatty acids
Organism: Komagataella phaffii GS115
13 reactions and 8 genes.

reaction | equation | compartment | EC | gene rule | PMID
acyl-[acyl-carrier-protein] desaturase | Hexadecanoyl-[acp]_C16H31OSR + Oxygen_O2 + NADPH_C21H30N7O17P3 <-> 2 H2O_H2O + Hexadecenoyl-[acyl-carrier protein]_C16H29OSR + NADP+_C21H29N7O17P3 | cytoplasm | - | PAS_chr4_0259 | -
(9Z)-Octadecenoyl-acp hydrolase | (9Z)-Octadecenoyl-[acp] + H2O_H2O -> (9Z)-Octadecenoic acid_C18H34O2 + Acyl-carrier protein_HSR | cytoplasm | - | PAS_chr2-1_0545 | -
long-chain fatty-acyl-acp hydrolase | (9Z,12Z)-Octadecadienoyl-[acp] + H2O_H2O <-> (9Z,12Z)-Octadecadienoic acid_C18H32O2 + Acyl-carrier protein_HSR | cytoplasm | - | PAS_chr2-1_0545 | -
Long chain fatty acyl-CoA synthetase | (9Z,12Z)-Octadecadienoic acid_C18H32O2 + CoA_C21H36N7O16P3S + ATP_C10H16N5O13P3 -> Diphosphate_P2H4O7 + (9Z,12Z)-Octadecadienoyl-CoA_C39H66N7O17P3S + AMP_C10H14N5O7P | cytoplasm | - | (PAS_chr2-1_0785 or PAS_chr4_0352) or PAS_chr1-4_0080 | -
Long chain fatty acyl-CoA synthetase | (9Z)-Octadecenoic acid_C18H34O2 + CoA_C21H36N7O16P3S + ATP_C10H16N5O13P3 -> (9Z)-Octadecenoyl-CoA_C39H68N7O17P3S + Diphosphate_P2H4O7 + AMP_C10H14N5O7P | cytoplasm | - | (PAS_chr2-1_0785 or PAS_chr4_0352) or PAS_chr1-4_0080 | -
long-chain fatty-acyl-acp hydrolase | H2O_H2O + (9Z,12Z,15Z)-Octadecatrienoyl-[acp] -> (9Z,12Z,15Z)-Octadecatrienoic acid_C18H30O2 + Acyl-carrier protein_HSR | cytoplasm | - | PAS_chr2-1_0545 | -
Oxidoreductases | Oxygen_O2 + (9Z,12Z,15Z)-Octadecatrienoic acid_C18H30O2 -> 2 H2O_H2O + Stearidonic acid_C18H28O2 | cytoplasm | - | PAS_chr4_0052 | -
acyl-ACP-hydrolase | H2O_H2O + Hexadecenoyl-[acyl-carrier protein]_C16H29OSR -> Acyl-carrier protein_HSR + (9Z)-Hexadecenoic acid_C16H30O2 | cytoplasm | - | - | -
Long chain fatty acyl-CoA synthetase | (9Z,12Z,15Z)-Octadecatrienoic acid_C18H30O2 + CoA_C21H36N7O16P3S + ATP_C10H16N5O13P3 -> Diphosphate_P2H4O7 + AMP_C10H14N5O7P + (9Z,12Z,15Z)-Octadecatrienoyl-CoA_C39H64N7O17P3S | cytoplasm | - | (PAS_chr2-1_0785 or PAS_chr4_0352) or PAS_chr1-4_0080 | -
Trans-2-enoyl-CoA reductase | (2E)-Octadecenoyl-[acp]_C18H33OSR + NADPH_C21H30N7O17P3 + H+_H -> NADP+_C21H29N7O17P3 + Stearoyl-[acp] | cytoplasm | - | PAS_chr4_0780 | -
steroyl-CoA,hydrogen-donor:oxygen oxidoreductase | Oxygen_O2 + 2 Ferrocytochrome b5 + Stearoyl-[acp] + 2 H+_H -> (9Z)-Octadecenoyl-[acp] + 2 H2O_H2O + 2 Ferricytochrome b5 | cytoplasm | - | PAS_chr4_0259 or PAS_chr2-1_0072 | -
acyl-[acyl-carrier-protein] desaturase | (9Z)-Octadecenoyl-[acp] + Oxygen_O2 + NADPH_C21H30N7O17P3 -> (9Z,12Z)-Octadecadienoyl-[acp] + 2 H2O_H2O + NADP+_C21H29N7O17P3 | cytoplasm | - | PAS_chr4_0259 or PAS_chr2-1_0072 | -
acyl-[acyl-carrier-protein] desaturase | (9Z,12Z)-Octadecadienoyl-[acp] + Oxygen_O2 + NADPH_C21H30N7O17P3 -> 2 H2O_H2O + (9Z,12Z,15Z)-Octadecatrienoyl-[acp] + NADP+_C21H29N7O17P3 | cytoplasm | - | PAS_chr4_0259 or PAS_chr2-1_0072 | -